MELANOCORTIN
Organism: Homo sapiens
Source: CellChatDB complex, pathway

Members (7):
AGRP, MC1R, MC2R, MC3R, MC4R, MC5R, POMC